Caption: Schematic of D-loops at telomeric ends and in homologous recombination. A, the 3′ ssDNA tails generated at a double strand break by nucleases or present at a collapsed replication fork are coated by Rad51 filaments. Then Rad51 promotes strand invasion and pairing with homologous sequence in duplex DNA. A polymerase can initiate DNA synthesis at the 3′-end of the invading strand. D-loops also exist at telomeric ends, whereby the 3′ tail invades homologous telomeric duplex DNA. Branch migration of the D-loops in the direction of the green arrows mediates D-loop disruption for replication fork progression at the telomeres or for completion of repair as in the synthesis-dependent strand-annealing pathway. B, schematic of 5′-tailed telomeric (Tel) mobile D-loop. The star denotes the 5′-end radiolabel. The invading strand base-pairs with the plasmid to form an 84-bp duplex with 10 TTAGGG repeats flanked by 12 bp of unique sequence with a protruding 5′ 36-nt single strand tail.
Paper: Replication Protein A Stimulates the Werner Syndrome Protein Branch Migration Activity. Gregory Sowd, et al. J Biol Chem. 2009 Dec 11;284(50):34682-34691. PMC2787331, F1
Pathway figure: Schematic of D-loops at telomeric ends and in homologous recombination
